abamectin
Cyprinus carpio, Comparative Toxicogenomics Database, MeSH C048324

Abamectin results in decreased expression of mRNA:
- BCL2B, GPX1A, IL10, SOD1 (PMID 37499778)

Abamectin results in increased expression of mRNA:
- IL1B, IL6, NOS2B (PMID 37499778)

Abamectin results in decreased activity of protein:
- GPX1A, SOD1 (PMID 37499778)

Abamectin results in decreased expression of protein:
- KEAP1B (PMID 37499778)

Effects on cell and tissue processes:
- abamectin results in increased negative regulation of mitochondrial membrane potential, in Kidney, Mitochondrial Membranes (PMID 37499778)
- abamectin results in increased positive regulation of apoptotic process, in Kidney (PMID 37499778)
- abamectin results in increased positive regulation of I-kappaB kinase/NF-kappaB signaling, in Kidney (PMID 37499778)
- [abamectin results in increased positive regulation of I-kappaB kinase/NF-kappaB signaling] which results in increased positive regulation of inflammatory response, in Kidney (PMID 37499778)
- abamectin results in increased positive regulation of lipid catabolic process, in Kidney (PMID 37499778)
- abamectin results in increased positive regulation of reactive oxygen species biosynthetic process, in Kidney (PMID 37499778)
